Relations of Homo sapiens MAP3K14-AS1 in Comparative Toxicogenomics Database, through Pathway Commons

MAP3K14-AS1 is affected by aflatoxin B1 [PMID 27153756]; cisplatin [PMID 27392435]; methotrexate [PMID 24449571]; valproic acid [PMID 29154799].